Pathway figure: Integrating Omics Data in Genome-Scale Metabolic Modeling: A Methodological Perspective for Precision Medicine
Paper: Integrating Omics Data in Genome-Scale Metabolic Modeling: A Methodological Perspective for Precision Medicine. Partho Sen, et al. Metabolites. 2023 Jul;13(7):855. PMC10383060, F1

Caption: A schematic workflow for context-specific genome-scale metabolic reconstructions using multi-omics data. (A) Human and microbial metabolic reconstructions and pathway databases serve as a scaffold for integrating omics data, with the stoichiometric matrix (S) representing the mathematical representation of the metabolic network and capturing the stoichiometric coefficients of metabolites (M) in each reaction (R). (B) Various types of multi-omics and/or meta-omics datasets are employed to contextualize human and microbial metabolic reconstructions. (C) Cell-, tissue-, and organ-specific-GEMs are developed using metabolic reconstructions and omics datasets. (D) These condition-specific GEMs enable the predictions of flux phenotypes, the regulation of metabolic pathways, the identification of reporter metabolites and pathways, and the study of microbe-microbe interactions and explore the intricate relationship among diet, host, and microbiota in healthy and disease states.
